The Bacterial Gasdermin (B-Gas) Family (TC 1.C.137)
===================================================

Transporter Classification Database family. Class 1: Channels/Pores; subclass 1.C: Pore-Forming Toxins (Proteins and Peptides).

The Bacterial Gasdermin (B-Gas) Family It is the precursor of a pore-forming protein involved in defense against bacteriophages. Expression of bGSDM and the neighboring protease gene (Ga0098714_109514) is toxic in E. coli on solid medium (Johnson et al. 2022). Cleavage of this precursor by its dedicated protease releases the active moiety (gasdermin bGSDM, N-terminus), which inserts into membranes, forming pores and triggering cell death. Gasdermin B, an asthma-susceptibility gene, promotes MAVS-TBK1 signalling and airway inflammation (Liu et al. 2024). Gasdermin B (encoded by the GSDMB gene) plays a role in respiratory virus-induced lung inflammation.